Reaction: D-Glucosamine 1-phosphate + Butanoyl-CoA <-> Coenzyme A + N-Butyryl-D-glucosamine 1-phosphate (SABIO-RK)

Escherichia coli: glucosamine-1-phosphate N-acetyltransferase (EC 2.3.1.157), glmU (P0ACC7). Source: Acetyltransfer precedes uridylyltransfer in the formation of UDP-N-acetylglucosamine in separable active sites of the bifunctional GlmU protein of Escherichia coli (PMID 8555230).
  D-Glucosamine 1-phosphate + Butanoyl-CoA => N-Butyryl-D-glucosamine 1-phosphate + Coenzyme A; recombinant; pH 7.6; kcat 0.008 s^-1, concentration(Butanoyl-CoA) 0.002 M, concentration(D-Glucosamine 1-phosphate) 0.002 M